Target: PI15
Organism: Homo sapiens
Identifier: O43692
Protein name: Peptidase inhibitor 15

Regulation collected from pathway and interaction resources:
1. AR (Androgen receptor) regulates transcription of PI15 [HTRIdb; PMID 20610535]

Intercellular roles and location: ecm, extracellular, secreted